RAI14 (retinoic acid induced 14)
Signalling relations curated in SPIKE. Organism: Homo sapiens.

Interacts with: RIPK3 (IP) [PMID 14743216]; YWHAQ (Y2H) [PMID 15324660, 17145710, 17353931]; YWHAB (Y2H) [PMID 15324660, 17145710, 17353931]; YWHAZ (Y2H) [PMID 15161933, 17145710, 17353931]; YWHAG (Y2H) [PMID 15324660, 17145710, 17353931]; MPRIP [PMID 14743216]; MAP3K3 [PMID 14743216]